Recon3D flux-consistent model: Exchange/demand reaction (part 2 of 2)
Organism: Homo sapiens
1787 reactions and 3 genes.

Boundary reactions, extracellular space, both ways: Alanyl-Arginyl-Glycine; Alanyl-Asparaginyl-Leucine; Alanyl-Glycyl-Lysine; Alanyl-Histidyl-Alanine; Alanyl-Lysine-Threonine; Arginyl-Alanyl-Alanine; Arginyl-Alanine-Phenylalanine; Arginyl-Alanyl-Threonine; Arginyl-Arginine; Arginyl-Arginyl-Lysine; Arginyl-Arginyl-Metheonine; Arginyl-Cystinyl-Glycine; Arginyl-Cystinyl-Serine; Arginyl-Glutamyl-Glutamate; Arginyl-Glutamyl-Proline; Arginyl-Glycyl-Glycine; Arginyl-Histidyl-Threonine; Arginyl-Leucyl-Phenylalanine; Arginyl-Lysyl-Aspartate; Arginyl-Phenylalanine-Arginine; Arginyl-Prolyl-Methionine; Arginyl-Prolyl-Threonine; Arginyl-Seryl-Serine; Argtyrval; Arginyl-Valyl-Cysteine; Arginyl-Valyl-Tryptophan; Asparaginyl-Asparaginyl-Arginine; Asparaginyl-Cysteinyl-Cysteine; Asparaginyl-Methionyl-Proline; Asparaginyl-Phenylalanyl-Aspartate; Asparaginyl-Phenylalanyl-Cysteine; Asparaginyl-Tyrosyl-Glycine; Asparaginyl-Tyrosyl-Phenylalanine; Asparaginyl-Tyrosyl-Threonine; Asparaginyl-Alanyl-Arginine; Aspartyl-Asparaginyl-Glutamate; Aspartyl-Glutamate; Aspartyl-Glutamyl-Proline; Aspartyl-Glutamyl-Tryptophan; Aspartyl-Histidyl-Cysteine; Aspartyl-Histidyl-Proline; Aspartyl-Lysyl-Glutamate; Aspartyl-Lysyl-Histidine; Aspartyl-Methionyl-Aspartate; Aspartyl-Prolyl-Lysine; Aspartyl-Valyl-Asparagine; Cystyl-Asparaginyl-Methionine; Cystyl-Aspartyl-Phenylalanine; Cystyl-Cysteine; Cystyl-Glutaminyl-Methionine; Cystyl-Glutamyl-Histidine; Cystyl-Glutamyl-Tryptophan; Cystyl-Leucyl-Threonine; Cystyl-Seryl-Methionine; Cystyl-Tyrosyl-Asparagine; Glutaminyl-Asparaginyl-Glutamine; Glutaminyl-Histidyl-Histidine; Glutaminyl-Histidyl-Lysine; Glutaminyl-Lysyl-Lysine; Glutaminyl-Lysyl-Tryptophan; Glutaminyl-Prolyl-Glutamate; Glutaminyl-Tryptophanyl-Glutamate; Glutaminyl-Tyrosyl-Leucine; Glutaminyl-Arginyl-Leucine; Glutaminyl-Asparaginyl-Leucine; Glutamyl-Glutamate; Glutamyl-Isoleucyl-Lysine; Glutamyl-Leucine; Glutamyl-Methionine; Glutamyl-Methioninyl-Histidine; Glutamyl-Threonine; Glutamyl-Threonyl-Lysine; Glutamyl-Tryptophanyl-Alanine; Glycyl-Histidyl-Asparagine; Glycyl-Histidyl-Lysine; Glycyl-Lysyl-Cysteine; Glycyl-Lysyl-Phenylalanine; Glycyl-Tyrosyl-Lysine; Glycyl-Valyl-Histidine; Histidyl-Arginyl-Cysteine; Histidyl-Arginyl-Serine; Histidyl-Aspartate; Histidyl-Cystyl-Cysteine; Histidyl-Glutaminyl-Alanine; Histidyl-Glutamate; Histidyl-Glutamyl-Glutamine; Histidyl-Lysyl-Lysine; Histidyl-Histidyl-Lysine; Histidyl-Lysyl-Alanine; Histidyl-Lysyl-Glutamate; Histidyl-Lysyl-Isoleucine; Histidyl-Lysyl-Threonine; Histidyl-Lysyl-Valine; Histidyl-Methionine; Histidyl-Methionyl-Glutamine; Histidyl-Phenylalanyl-Arginine; Histidyl-Prolyl-Lysine; Histidyl-Tryptophanyl-Histidine; Isoleucyl-Arginyl-Isoleucine; Isoleucyl-Asparaginyl-Histidine; Isolecyl-Aspartate; Isolecyl-Glutaminyl-Glutamate; Isolecyl-Glycyl-Arginine; Isolecyl-Prolyl-Lysine; Isolecyl-Seryl-Arginine; Isolecyl-Tryptophanyl-Tyrosine; Leucyl-Alanyl-Arginine; Leucyl-Asparaginyl-Aspartate; Leucyl-Aspartyl-Lysine; Leucyl-Leucyl-Tryptophan; Leucyl-Proline; Leucyl-Prolyl-Arginine; Leucyl-Seryl-Tryptophan; Leucyl-Tryptophan; Leucyl-Tryptophanyl-Arginine; Leucyl-Tyrosyl-Tyrosine; Leucyl-Valine; Lysyl-Arginyl-Leucine; Lysyl-Cysteinyl-Histidine; Lysyl-Glutaminyl-Phenylalanine; Lysyl-Glutamyl-Glutamate; Lysyl-Lysyl-Lysine; Lysyl-Phenylalanyl-Isoleucine; Lysyl-Tryptophanyl-Arginine; Lysyl-Tyrosyl-Isoleucine; Lysyl-Valyl-Phenylalanine; Lysyl-Valyl-Tryptophan; Methionyl-Arginyl-Leucine; Methionyl-Asparaginyl-Tyrosine; Methionyl-Glutaminyl-Tyrosine; Methionyl-Glycyl-Arginine; Methionyl-Histidyl-Lysine; Methionyl-Methionyl-Isoleucine; Methionyl-Phenylalanyl-Arginine; Methionyl-Tryptophanyl-Phenylalanine; Phenylalanyl-Asparaginyl-Methionine; Phenylalanyl-Aspartate; Phenylalanyl-Glutaminyl-Phenylalanine; Phenylalanyl-Leucine; Phenylalanyl-Leucyl-Aspartate; Phenylalanyl-Leucyl-Histidine; Phenylalanyl-Lysyl-Alanine; Phenylalanyl-Lysyl-Proline; Phenylalanyl-Phenylalanine; Phenylalanyl-Phenylalaninyl-Asparagine; Phenylalanyl-Phenylalaninyl-Threonine; Phenylalanyl-Prolyl-Arginine; Phenylalanyl-Seryl-Tryptophan; Phenylalanyl-Threonyl-Lysine; Phenylalanyl-Tryptophanyl-Leucine.

Boundary reactions, extracellular space, both ways: Phenylalanyl-Tyrosine; Phenylalanyl-Tyrosinyl-Glutamine; Phenylalanyl-Tyrosinyl-Lysine; Prolyl-Arginyl-Aspartate; Prolyl-Arginyl-Cysteine; Prolyl-Asparaginyl-Cysteine; Prolyl-Cysteine; Prolyl-Glutaminyl-Proline; Prolyl-Glutamatsyl-Lysine; Prolyl-Histidine; Prolyl-Histidyl-Tyrosine; Prolyl-Leucyl-Arginine; Prolyl-Lysyl-Proline; Prolyl-Phenylalanine; Prolyl-Prolyl-Arginine; Prolyl-Prolyl-Proline; Prolyl-Tryptophanyl-Lysine; Prolyl-Tryptophanyl-Threonine; Prolyl-Valyl-Glutamine; Seryl-Arginyl-Alanine; Seryl-Arginyl-Tryptophan; Seryl-Cysteinyl-Arginine; Seryl-Glycyl-Glutamate; Seryl-Lysyl-Histidine; Seryl-Phenylalanyl-Lysine; Seryl-Tryptophanyl-Histidine; Threonyl-Arginyl-Tyrosine; Threonyl-Asparaginyl-Tyrosine; Threonyl-Glutaminyl-Glutamate; Threonyl-Glutaminyl-Tyrosine; Threonyl-Histidinyl-Histidine; Threonyl-Isoleucyl-Arginine; Threonyl-Methionyl-Arginine; Threonyl-Phenylalanyl-Arginine; Threonyl-Seryl-Arginine; Threonyl-Threonyl-Arginine; Threonyl-Tyrosyl-Methionine; Tryptophanyl-Alanyl-Proline; Tryptophanyl-Arginyl-Alanine; Tryptophanyl-Aspartyl-Aspartate; Tryptophanyl-Glutaminyl-Glutamine; Tryptophanyl-Glutamyl-Glycine; Tryptophanyl-Glutamyl-Leucine; Tryptophanyl-Glutamyl-Proline; Tryptophanyl-Glutamyl-Tyrosine; Tryptophanyl-Glycyl-Leucine; Tryptophanyl-Glycyl-Phenylalanine; Tryptophanyl-Glycyl-Valine; Tryptophanyl-Histidyl-Methionine; Tryptophanyl-Isoleucyl-Lysine; Tryptophanyl-Isoleucyl-Tryptophan; Tryptophanyl-Leucyl-Valine; Tryptophanyl-Lysine; Tryptophanyl-Methionyl-Arginine; Tryptophanyl-Methionyl-Valine; Tryptophanyl-Phenylalanine; Tryptophanyl-Prolyl-Glycine; Tryptophanyl-Prolyl-Leucine; Tryptophanyl-Prolyl-Valine; Tryptophanyl-Seryl-Tyrosine; Tryptophanyl-Threonyl-Glutamate; Tryptophanyl-Threonyl-Isoleucine; Tryptophanyl-Threonyl-Tyrosine; Tryptophanyl-Tyrosyl-Glutamine; Tryptophanyl-Tyrosyl-Tyrosine; Tryptophanyl-Valyl-Aspartate; Tyrosyl-Alanine; Tyrosyl-Alaninyl-Phenylalanine; Tyrosyl-Arginyl-Glutamate; Tyrosyl-Arginyl-Serine; Tyrosyl-Aspartyl-Arginine; Tyrosyl-Cysteinyl-Glycine; Tyrosyl-Cysteinyl-Threonine; Tyrosyl-Glutamate; Tyrosyl-Leucyl-Arginine; Tyrosyl-Phenylalanyl-Tyrosine; Tyrosyl-Threonine; Tyrosyl-Tryptophanyl-Phenylalanine; Tyrosyl-Tyrosine; Tyrosyl-Valyl-Methionine; Valyl-Arginyl-Glycine; Valyl-Histidyl-Asparagine; Valyl-Leucyl-Phenylalanine; Valyl-Lysyl-Tyrosine; Valyl-Phenylalanyl-Arginine; Valyl-Prolyl-Tryptophan; Valyl-Seryl-Arginine; Valyl-Tryptophanyl-Phenylalanine; Valyl-Tryptophanyl-Valine; Valyl-Valine; Tryptophanyl-Glycyl-Aspartate; Homovanillate; Sphingomyelin; Hexanoate (N-C6:0); L-Homocystine; Core 4; Core 5; Core 7; Core 8; Disialyl-T Antigen; F1Alpha; D-Galactosamine; GlcNac-Alpha-1,4-Core 1; GlcNac-Alpha-1,4-Core 2; Menaquinone-10; Menaquinone-11; Menaquinone-7; Menaquinone-9; De-Fuc Form Of Pa6 (Wo Peptide Linkage); Sialyl-Tn Antigen; Lipoamide; N-Acetyl-D-Galactosamine; N-Acetylneuraminate; Phosphocreatine; Cis-Aconitate; Phosphatidate; O-Methylhippurate; Phosphorylase-Limit Dextrin (Glycogenin-1,6{4[1,4-Glc], 4[1,4-Glc]}); 3Alpha,7Alpha-Dihydroxy-5Beta-Cholestanate; 3Alpha,7Alpha,12Alpha-Trihydroxy-5Beta-Cholestanoate; 5Beta-Cholestane-3Alpha,7Alpha,26-Triol; 7Alpha-Hydroxycholest-4-En-3-One; 7Alpha,12Alpha-Dihydroxycholest-4-En-3-One; 7-Ketolithocholate; 2-Oxobutanoate; D-Gluconate; Acetoacetate; Adenosine; 2-Oxoglutarate; L-Asparagine; L-Aspartate; Butyrate; L-Cysteinylglycine; Carbon Dioxide; Cytidine; 2-Deoxyadenosine; Deoxycytidine; Deoxyguanosine; Deoxyinosine; Deoxyuridine; Iron (Fe2+); Iron (Fe3+); Fumarate; D-Galactose; L-Glutamate; Glycine Betaine; Glycylleucine; Glycyl-Phenylalanine; Glycylproline; Proton.

Boundary reactions, extracellular space, both ways: Water; L-Isoleucine; Inosine; Potassium; (S)-Lactate; L-Leucine; L-Lysine; (S)-Malate; L-Methionine; Sodium; Nitrite; Oxygen; Ornithine; Orthophosphate; Diphosphate; L-Proline; Riboflavin; L-Serine; Sulfate; Succinate; Thymidine; Urea; Uridine; L-Valine; (R)-Pantothenate; Glycine; L-Cysteine; L-Alanine; L-Histidine; L-Threonine; L-Glutamine; L-Phenylalanine; L-Tyrosine; L-Arginine; Formate; Nicotinate; Indole-3-Acetate; Ammonium; Acetate; N-Acetyl-D-Glucosamine; Citrate; Cytosine; 2-Deoxy-D-Ribose; Ethanolamine; Folate; D-Fructose; Galactitol; D-Glucarate; D-Glucuronate; Glycerol; Hypoxanthine; Maltose; Maltohexaose; Maltotriose; D-Mannose; Putrescine; D-Ribose; Spermidine; Thiamin; L-Tryptophan; Uracil; Xanthine; Aldehydo-D-Xylose; Pyridoxine; Pyridoxal; Pyridoxamine; 4-Hydroxybenzoate; (3,4-Dihydroxyphenyl)Acetate; Propionate; L-Arabinose; D-Glucosamine; Pyruvate; Trehalose; Biotin; Lactose; Adenine; Ethanol; Acetaldehyde; Sucrose; Protoheme; Menaquinone-8; Guanine; 4-Aminobutanoate; Taurine; Keto-Phenylpyruvate; Tyramine; 2-Hydroxyphenylacetate; Lanosterol; 3-Methoxy-4-Hydroxymandelate; Glyoxylate; 2-Methylbutyrylglycine; 3-Methylcrotonoylglycine; Isovalerylglycine; N-Acetyl-Tyrosine; Succinylacetone; Vanil-Lactate; N-Acetylvanilalanine; 2-Hydroxy-3-Methyl-Valerate; 2-Hydroxy-Isovalerate; 2-Methyl-3-Hydroxy-Butyrate; 2-Methyl-3-Hydroxy-Valerate; 3-Hydroxy-3-Methyl-Glutarate; 3-Methyl-Glutaconate; 3-Methyl-Glutarate; Propionyl-Glycine; Mevalonate-Lactone; Tiglyl Glycine; 3-Hydroxy-Glutarate; Glutaconate; 3-Hydroxyisovaleric Acid; 3-Hydroxy-Adipate; 3-Hydroxy-Sebacic Acid; 3-Hydoxy-Suberic Acid; 5-Hydroxyhexanoic Acid; 7-Hydroxy-Octanoate; Ethylmalonic Acid; Hexanoyl-Glycine; Methyl-Succinate; Suberyl-Glycine; 4-Hydroxy-Butyrate; 7Z,10Z-Hexadecadienoic Acid; (Z,Z,Z)-7,10,13-Hexadecatrienoic Acid; Trans-Delta-2-Heptadecanoic Acid; Trans,Cis,Cis-2,11,14-Eicosatrienoic Acid; 5,8,11,14,17-Eicosapentenoic Acid; Isobutyrylglycine; N-Acetyl-L-Cysteine; Agmatine; Trans-4-Coumarate; Succinic Semialdehyde; 15R-Hydroxy-5Z,8Z,11Z,13E,17Z-Eicosapentaenoic Acid; Ecgoninium Methyl Ester; 12 Hydroxy Arachidonic Acid; 18 Hydroxy Arachidonic Acid; Squalene; D-Ornithine; 5-Guanidino-2-Oxopentanoic Acid; Androst-4-Ene-3,17-Dione; 3Beta-Hydroxyandrost-5-En-17-One; 16Alpha-Hydroxydehydroepiandrosterone; 3Alpha-Hydroxy-5Beta-Androstan-17-One; 5Alpha-Androstane-3,17-Dione; 5Alpha-Androstane-3Alpha,17Beta-Diol; Estrone; 2-Hydroxyestrone; 2-Hydroxyestradiol; 2-Methoxyestrone; 2-Methoxyestradiol-17Beta; 21-Hydroxyallopregnanolone; 11-Deoxycortisol.

Boundary reactions, extracellular space, both ways: 11-Deoxycorticosterone; Pregnenolone; Allopregnanolone; 17Alpha-Hydroxyprogesterone; 17Alpha-Hydroxypregnenolone; 5Alpha-Pregnane-3,20-Dione; Cholest-5-En-3Beta-Yl Hexadecanoate; Pregnenolone Sulfate; 17Alpha-Hydroxypregnenolone Sulfate; (24S)-24-Hydroxycholesterol; 27-Hydroxycholesterol; 25-Hydroxycholesterol; Desmosterol; Cholesterol Sulfate; 3-Iodo-L-Tyrosine; 3,5-Diiodo-L-Tyrosine; 13-Cis-Retinoate; 9-Cis-Retinoate; 2,5-Dihydroxybenzoate; 3,4-Dihydroxymandelate; Formyl-N-Acetyl-5-Methoxykynurenamine; Peroxynitrite; 18R-Hydroxy-5Z,8Z,11Z,14Z,16E-Eicosapentaenoic Acid; (+-)-5-Hydroxy-6E,8Z,11Z,14Z,17Z-Eicosapentaenoic Acid; 5,15-Dihydroxyeicosatetraenoic Acid; 15-Deoxy-Prostaglandin J2; 11-Dehydrothromboxane B2; 4-Hydroxy-2-Nonenal; Homocysteine Thiolactone; Gamma-L-Glutamyl-L-Cysteine; N(8)-Acetylspermidine; 5-Methoxytryptophol; Melatonin; 6-Hydroxymelatonin; Tryptamine; Picolinic Acid; N-Methylsalsolinol; (-)-Salsolinol; Coproporphyrin I; Uroporphyrin I; Coproporphyrin Iii; N(Tele)-Methylhistaminium; Porphobilinogen; Trimethylenediaminium; Methylammonium; (R)-Propane-1,2-Diol; S-Adenosylmethioninamine; L-Xylulose; D-Xylulose; Malonic Dialdehyde; Sphingosine; Trans-Hexadec-2-Enoyl Carnitine; Imidazol-4-Ylacetate; 5-Hydroxytryptophol; 5,10-Methylenetetrahydrofolate; Protoporphyrin; Ammonioacetone; Quinonoid Dihydrobiopterin; Sphinganine; N(1)-Acetylspermidine; Calcitriol; Pristanic Acid; 12,13-Hydroxyoctadec-9(Z)-Enoate; 9,10-Hydroxyoctadec-12(Z)-Enoate; D-Fructose 1,6-Bisphosphate; Cocaine; 5-Amino-2-Oxopentanoic Acid; D-Arginine; Intermediate Density Lipoprotein; Low Density Lipoprotein; High Density Lipoprotein; ApoB100; ApoC1; ApoC2; ApoC3; ApoE; Dopamine 4-O-Sulphate; Dopamine-4-O-Glucuronide; Dopamine-3-O-Glucuronide; 4-S-Glutathionyl-5,6-Dihydroxyindoline; 5-S-Cysteinyldopamine; 5-S-Glutathionyl-Dopamine; 6,7-Dihydroxy-1,2,3,4-Tetrahydroisoquinoline; 1,2-Dehydrosalsolinol; Gd3; D-Glucosyl-N-Acylsphingosine; Alpha-N-Acetylneuraminosyl-(2->3)-Beta-D-Galactosyl-(1->4)-Beta-D-Glucosylceramide; Cytidine-5'-Monophosphate-N-Acetyl-Beta-Neuraminate; GalNac-Beta1->4(Neuac-Alpha2->8Neuac2->3)Gal-Beta1->4Glc-Beta1->1'Cer; N-Acetylneuraminosyl-D-Galactosyl-N-Acetyl-D-Galactosaminyl-(N-Acetylneuraminosyl)-D-Galactosyl-D-Glucosylceramide Dianion; 3,4-Dihydroxyphenylethanol; ({[(mannosyl),(phosphoethanolaminyl)]-dimannosyl},{phosphoethanolaminyl})-mannosyl-glucosaminyl-acylphosphatidylinositol-Protein (M4B); D-Glucose; D-Sorbitol; 12-Dehydrocholic acid; 12-Oxodeoxycholic acid; 12oxo-3alpha,7alpha-Dihydroxy-5beta-cholan-24-oic acid; 3-Dehydrochenodeoxychollyc acid; 7oxo-3alpha-hydroxy-5beta-cholan-24-oic acid; 3-Dehydrocholic acid; 3oxo-7alpha,12alpha-Dihydroxy-5beta-cholan-24-oic acid; 3-dehydro-Deoxycholate; 3-dehydro-Lithocholate; 7-Dehydrochenodeoxycholic acid; 7oxo-3alpha-hydroxy-5beta-cholan-24-oic acid; 7-Dehydrocholic acid; 7-Oxodeoxycholic acid; 7oxo-3alpha,12alpha-Dihydroxy-5beta-cholan-24-oic acid; Cholic acid-24glucuronide, CA-24G; Cholic acid 3-sulfate; Chenodeoxycholic acid-24glucuronide, CDCA-24G; Chenodeoxycholic acid-3glucuronide, CDCA-3G; Coprostanol; Deoxycholic acid-24glucuronide, CDA-24G; Deoxycholic acid-3glucuronide, CDA-3G; Deoxycholic acid 3-sulfate; Glycocholic acid 3-sulfate; Glycochenodeoxycholic acid 3-sulfate; Glycodeoxycholic acid 3-sulfate; Glycoursodeoxycholic acid 3-sulfate; Hyocholic acid-24glucuronide, HCA-24G; Hyocholic acid-6glucuronide, HCA-6G; Hyodeoxycholic acid-24glucuronide, HDCA-24G; Hyodeoxycholic acid-6glucuronide, HDCA-6G; Hyocholic acid; gamma-Muricholate; Isochenodeoxycholic acid; 3beta,7alpha-Dihydroxy-5beta-cholanic acid; Isochenodeoxycholic acid; 3beta,7alpha,12alpha-Trihydroxy-5beta-cholanic acid; Lithocholic acid-24glucuronide, CDCA-24G; Lithocholic acid-3glucuronide, CDCA-3G; Lithocholic acid 3-sulfate; Taurocholic acid 3-sulfate; Taurochenodeoxycholic acid 3-sulfate; Taurodeoxycholic acid 3-sulfate; Taurohyocholic acid; N-(3alpha,6alpha,7alpha-Trihydroxy-5beta-cholan-24-oyl)taurine; Tauroursodeoxycholic acid 3-sulfate; Ursocholic acid; 3alpha,7beta,12alpha-Trihydroxy-5beta-cholan-24-oic acid; 3alpha,7beta,12alpha-Trihydroxy-5beta-cholanic acid; 7beta-Hydroxyisocholic acid; 7-Epicholic acid; Ursodeoxycholic acid 3-sulfate; 12-HT or M-VI, 12-hydroxy tacrolimus; 13,31-O-Didesmethyl-tacrolimus; 13-O-desmethyl tacrolimus, 13-DMT or M-I; 1,4-Dihydroxy-midazolam; 13,15-O-didesmethyl tacrolimus; 15, 31-O-Didesmethyl-tacrolimus; 15-DMT or M-III, 15-O-desmethyl tacrolimus; 1-hydroxy S-ibuprofen; 1-hydroxy S-ibuprofen-glucuronide; 1'-OH-midazolam-glucuronide; 1'-OH-midazolam; 2-hydroxy-atorvastatin-acid / ortho-hydroxy-atorvastatin acid; 2-hydroxy-atorvastatin-acyl-glucuronide; 2-hydroxy-atorvastatin-lactone / ortho-hydroxy-atorvastatin lactone; 2-hydroxy-atorvastatin-lactone-glucuronide; 2-hydroxy-R-ibuprofen; 2-hydroxy-S-ibuprofen; 2-hydroxy S-ibuprofen-glucuronide; 31-DMT or M-II, 31-O-desmethyl tacrolimus; 3'-alpha,5'beta-dihydroxy-pravastatin / 3'-alpha5'beta6'beta-trihydroxy pravastatin.

Boundary reactions, extracellular space, both ways: 3',5'-dihydrodiol-simvastatin-lactone form; 3-hydroxy R-ibuprofen; 3-hydroxy S-ibuprofen; 3-hydroxy S-ibuprofen-glucuronide; 3''-hydroxy-lovastatin acid form; 3'-S-hydroxy-pravastatin; 3'-S-hydroxy-pravastatin-tetranor; 3'-hydroxy-simvastatin-acid form; 3-alpha-iso-pravastatin; 3-hydroxy-acetaminophen; 4-beta-OH-gliclazide; 4-hydroxy-atorvastatin-acid / para-hydroxy-atorvastatin acid; 4-hydroxy-atorvastatin-lactone / para-hydroxy-atorvastatin lactone; 4-OH-midazolam-glucuronide; 4-OH-midazolam; 3-keto-5,6,-dihydroxy-pravastatin; 5,6-epoxy-3-alpha-iso-pravastatin; 5-hydroxy-fluvastatin; 5-hydroxy-fluvastatin-glucuronide; 6-alpha-OH-gliclazide; 6-beta-OH-gliclazide; 6-beta-OH-gliclazide-glucuronide; 6'-beta-carboxy-simvastatin-acid form; 6-epipravastatin; 6'-beta-hydroxy-lovastatin lactone form; 6'-beta-hydroxy-methyl-simvastatin-acid form; 6'-beta-hydroxy simvastatin acid; 6'-exomethylene-lovastatin-acid form; 6'-exomethylene-lovastatin lactone form; 6-hydroxy-fluvastatin; 6-hydroxy-fluvastatin-glucuronide; 7-alpha-OH-gliclazide; 7-beta-OH-gliclazide; 7-beta-OH-gliclazide-glucuronide; 7-hydroxy-3-alpha-iso-pravastatin; acetaminophen/paracetamol; Acetaminophen glucuronide; acetaminophen-glutathione-conjugate; allopurinol; AM19 (cyclosporine); AM1A4N (cyclosporine); AM1Ac (cyclosporine); AM1A (cyclosporine); AM1AL (cyclosporine); AM1c4N9 (cyclosporine); AM1c9 (cyclosporine); AM1c (cyclosporine); AM1c-glucuronide (cyclosporine); AM1 (cyclosporine); AM4N9 (cyclosporine); AM4N (cyclosporine); AM9 (cyclosporine); atorvastatin-acid; atorvastatin-lactone; R-carboxy ibuprofen; S-carboxy ibuprofen; S-carboxy ibuprofen glucuronide; carboxy-gliclazide; cerivastatin; cerivastatin-M1; cerivastatin-M23; cerivastatin-M24; cyclosporine; cyclosporine-sulphate; cysteine-conjugate-acetaminophen; deoxy-fluvastatin-dinor; N-desisopropyl-fluvastatin; dehydro-gliclazide; desacyl dehydro-pravastatin; 31-O-Desmethyl,19-Hydroxy,37, 39-Epoxy-tacrolimus; fluvastatin; des-isopropyl-dihydro-fluvastatin-tetranor; des-isopropyl-dihydro-fluvastatin-tetranor-glucuronide; glucuronide-conjugate of 3-methoxy-acetaminophen; Gliclazide; glucuronide-thiomethyl-acetaminophen conjugate; ibuprofen-R; ibuprofen-S; ibuprofen acyl glucuronide; 3'-hydroxy-iso-delta-4',5'-hydroxy acid form of lovastatin; Losartan-E3174/ losartan-M6; Losartan; Losartan-N1-glucuronide; Losartan-M1; Losartan-M2; Losartan-M4 (glucuronide derivative); Losartan-M5; Losartan-N2-glucuronide / Losartan-M7; lovastatin lactone form; Midazolam; Midazolam-glucuronide; acetaminophen-mercapturate-conjugate/N-acetyl-cysteine-acetaminophen; Methyl-hydroxy-gliclazide; N-desmethyl-rosuvastatin; Nifedipine; acid metabolite of nifedipine; lactone form of nifedipine; Nitropyridine metabolite of nifedipine; hydroxy metabolite of nifedipine; oxypurinol; oxypurinol-1-riboside; oxypurinol-7-riboside; des-isoproylpropionic-acid-fluvastatin; pitavastatin; pitavastatin-lactone; pitavastatin-M3; pravastatin; pravastatin glucuronide; rosuvastatin; rosuvastatin-5S-lactone; sulphate-conjugate-3-methoxy-acetaminophen; simvastatin lactone form; simvastatin dihydroxy acid form; sulphate-conjugate of thiomethyl-acetaminophen; sulphate-conjugate-acetaminophen; Tacrolimus; taurine conjugate of S-ibuprofen; threo-isomer of fluvastain; trans-lactone-fluvastatin; Torasemide; Torasemide-M1; Torasemide-M3; Torasemide-M5; triol metabolite of pravastatin; thiomethyl-sulphoxide-acetaminophen-glucuronide; thiomethyl-sulphoxide-acetaminophen-sulphate; Caproic Acid; 1-Alpha,25-Dihydroxyvitamin D2; 2-Arachidonoylglycerol; Tags-Chylomicron-Pool; 1,2-Diacylglycerol-Chylomicron-Pool; Fatty-Acid-Chylomicron-Pool; Monoacylglycerol-Chylomicron-Pool; 1,2-Diacylglycerol-VLDL-Pool; Fatty-Acid-VLDL-Pool; 1-Acylglycerol-VLDL-Pool; 10Z-Heptadecenoic Acid; 11Z,14Z-Eicosadienoic Acid; 11Z,14Z,17Z-Eicosatrienoic Acid; 13Z-Eicosenoic Acid; 13Z-Octadecenoic Acid; 13Z,16Z-Docosadienoic Acid; 7Z-Octadecenoic Acid; 7Z-Tetradecenoic Acid; 10Z,13Z,16Z,19Z-Docosatetraenoic Acid; 10Z,13Z,16Z-Docosatriynoic Acid; 12Z,15Z,18Z,21Z-Tetracosatetraenoic Acid; 13Z,16Z,19Z-Docosatrienoic Acid; 7Z-Hexadecenoic Acid; 8Z,11Z-Eicosadienoic Acid.

Boundary reactions, extracellular space, both ways: 9Z-Eicosenoic Acid; 9Z-Heptadecenoic Acid; 11Z-Docosenoic Acid; Heneicosanoic Acid; 5Z,8Z,11Z-Eicosatrienoic Acid; Nonadecanoic Acid; 5Z-Tetradecenoic Acid; Tricosanoic Acid; Tridecanoic Acid; 17Z-Hexacosenoic Acid; Nefa-Blood-Pool-In; Nefa-Blood-Pool-Out; Nonanoic Acid; Smcfa-Blood-Pool; Heptylic Acid; Undecylic Acid; Valeric Acid; 5-L-Gamma-Glutamyl Amino Acid; Carbonic Acid; (Gal)1 (GalNAc)1 (GlcNAc)1 (Ser/Thr)1; (GlcNAc)7 (Man)3 (Asn)1; Deoxyinosine-5'-Triphosphate; Hydroxy Nifedipine; Maltoheptaose; Maltohexaose; Maltopentaose; Maltotetraose; Itaconic Acid; Adenosine-5'-Diphosphate-D-Mannose; D-Ribulose; D-Glucose 1,6-Bisphosphate; Hyodesoxycholic Acid; Glycodeoxycholic Acid; Retinyl Palmitate; Glycophosphatidylinositol (Gpi) Signal Sequence (C-Terminal Peptide); (Gal)4 (Glc)1 (GlcNAc)3 (LFuc)2 (Cer)1; V3(Neuac)2-Gb5Cer ((Gal)3 (GalNAc)1 (Glc)1 (Neu5Ac)2 (Cer)1); ((N-Acetyl-D-Glucosaminyl)5-(Alpha-D-Mannosyl)2-Beta-D-Mannosyl-Diacetylchitobiosyl)-L-Asparagine (Protein); 4 Hydroxy Retinoic Acid; 2-Keto-3-Deoxy-D-Glycero-D-Galactononic Acid; M3Gacpail Prot Heparan Sulfate; Dolichol, Human Liver Homolog.

Boundary reactions, cytosol, both ways: L-Citrulline; 5(S)-Hydroperoxyeicosatetraenoic Acid; Band Membrane Protein (Universal, Erythrocyte --> 2.1,3,4.1); Fatty Acid 11-Cis-Retinol; 25-Hydroxyvitamin D2; Fatty Acid 9-Cis-Retinol; Chenodeoxycholate; Lithocholate; Taurolithocholate; Glycolithocholate; Ursodeoxycholate; Tauroursodeoxycholate; Glycoursodeoxycholate; Sulfoglycolithocholate; Sulfotaurolithocholate; Sulfochenodeoxycholate; Tyr-194 Of Apo-Glycogenin Protein (Primer For Glycogen Synthesis); (+)-Alpha-Tocopherol; Biotin; Cervonyl Coenzyme A; Choline; Cholate; Coenzyme A; Cervonic Acid, C22:6 N-3; Glycochenodeoxycholate; 13-Docosenoyl Coenzyme A; Flavin Adenine Dinucleotide Oxidized; Iron (Fe3+); Glycocholate; Glycogen, Structure 2 (Glycogenin-1,6-{7[1,4-Glc], 4[1,4-Glc]}); Hexadecanoate (N-C16:0); Linoleate; Linoleic Coenzyme A; Alpha-Linolenoyl Coenzyme A; Gamma-Linolenoyl Coenzyme A; Nicotinamide Adenine Dinucleotide; Nicotinamide Adenine Dinucleotide Phosphate; Octadecenoyl Coenzyme A (N-C18:1 Coenzyme A); Phylloquinone; Palmitoyl Coenzyme A (N-C16:0 Coenzyme A); Pyridoxamine; Pyridoxal; Pyridoxine; Fatty Acid Retinol; Retinol; Stearoyl Coenzyme A (N-C18:0 Coenzyme A); Triglyceride; Taurocholic acid; Taurochenodeoxycholate; Taurodeoxycholic Acid; 5,6,7,8-Tetrahydrofolate; Thiamine Diphosphate; Thiamine-Triphosphate; Timnodonic Acid C20:5, N-3; Eicosa-5,8,11,14,17-All-Cis-Pentaenoyl Coenzyme A; Calciol; 3Alpha,7Alpha-Dihydroxy-5Beta-Cholestanate; 3Alpha,7Alpha,12Alpha-Trihydroxy-5Beta-Cholestanoate; 5Beta-Cholestane-3Alpha,7Alpha,26-Triol; 7Alpha-Hydroxycholest-4-En-3-One; 7Alpha,12Alpha-Dihydroxycholest-4-En-3-One; 7-Ketolithocholate; Deoxycholate; 5Beta-Cholestane-3Alpha,7Alpha,12Alpha,24S,25-Pentol; 3,4-Dihydroxyphenylacetaldehyde; L-Histidine; L-Isoleucine; L-Leucine; L-Lysine; L-Methionine; L-Phenylalanine; L-Threonine; L-Tryptophan; L-Valine; L-Alanine; L-Arginine; L-Asparagine; L-Aspartate; L-Cysteine; L-Glutamine; L-Glutamate; L-Proline; L-Serine; L-Tyrosine; Glycine.

Boundary reactions, endoplasmic reticulum, both ways: Glycophosphatidylinositol (Gpi)-Anchored Protein Precursor; Protein-Linked Serine Residue (Glycosaminoglycan Attachment Site).

Boundary reactions, peroxisome, leaves the system: Sodium; 15S-Hydroperoxyeicosatetraenoate.

Boundary reactions, lysosome, both ways: 4-Aminobutanoate.